Organism: Bacteroides fragilis (strain YCH46)

Sub-pathway: sulfite from sulfate
Step 1 of 3: Sulfate adenylyltransferase subunit 2, gene cysD (BF1668), UniProt Q64VR0, EC 2.7.7.4
  sulfate + ATP + H(+) = adenosine 5'-phosphosulfate + diphosphate [RHEA:18133]
  Function: With CysN forms the ATP sulfurylase (ATPS) that catalyzes the adenylation of sulfate producing adenosine 5'-phosphosulfate (APS) and diphosphate, the first enzymatic step in sulfur assimilation pathway. APS synthesis involves the formation of a high-energy phosphoric-sulfuric acid anhydride bond driven by GTP hydrolysis by CysN coupled to ATP hydrolysis by CysD.
  Evidence for the pathway: by sequence model
Step 1 of 3: Sulfate adenylyltransferase subunit 1, gene cysN (BF1669), UniProt Q64VQ9, EC 2.7.7.4
  sulfate + ATP + H(+) = adenosine 5'-phosphosulfate + diphosphate [RHEA:18133]
  Evidence for the pathway: by sequence model
Step 2 of 3: Adenylyl-sulfate kinase, gene cysC (BF1667), UniProt Q64VR1, EC 2.7.1.25
  adenosine 5'-phosphosulfate + ATP = 3'-phosphoadenylyl sulfate + ADP + H(+) [RHEA:24152]
  Function: Catalyzes the synthesis of activated sulfate.
  Evidence for the pathway: by sequence model

Pathway: hydrogen sulfide biosynthesis (sulfur metabolism) in Bacteroides fragilis (strain YCH46).
